N4-acetylcytidine amidohydrolase
KEGG ortholog K09900
EC: 3.5.1.135

[Genes in model organisms]
* Escherichia coli K-12 MG1655: yqfB
